One subsystem of iEK1008, a genome-scale metabolic model of Mycobacterium tuberculosis H37Rv: 21 reactions and 19 genes.

- ATP + CoA + Propionate (n-C3:0) → AMP + Propanoyl-CoA + Diphosphate in the cytosol. Acetyl-CoA synthase (propionate) (EC 6.2.1.17), encoded by acs. MetaNetX MNXR95222.
- 2-Deoxy-D-gluconate + NAD+ → 3-Dehydro-2-deoxy-D-gluconate + H+ + NADH in the cytosol. DGC3D (EC 1.1.1.125), encoded by Rv1928c or Rv1714. Rhea 12162, 12160; KEGG R04049; MetaNetX MNXR97263.
- N-Acetyl-D-glucosamine 6-phosphate + H2O → Acetate + D-Glucosamine 6-phosphate in the cytosol. N-acetylglucosamine-6-phosphate deacetylase (EC 3.5.1.25), encoded by nagA. Rhea 22936, 22938; KEGG R02059; MetaNetX MNXR95528.
- ATP + Glycerol → ADP + Glycerol 3-phosphate + H+ in the cytosol. Glycerol kinase (EC 2.7.1.30), encoded by glpK. Rhea 21644, 21645; KEGG R00847; MetaNetX MNXR100348.
- Acetyl-CoA + D-Glucosamine 1-phosphate → N-Acetyl-D-glucosamine 1-phosphate + CoA + H+ in the cytosol. Glucosamine-1-phosphate N-acetyltransferase (EC 2.3.1.4, 2.3.1.157), no gene assigned. MetaNetX MNXR99841.
- N-Acetyl-D-glucosamine 1-phosphate + H+ + UTP → Diphosphate + UDP-N-acetyl-D-glucosamine in the cytosol. UDP-N-acetylglucosamine diphosphorylase (EC 2.7.7.23), encoded by glmU. MetaNetX MNXR105033.
- Phosphoenolpyruvate + UDP-N-acetyl-D-glucosamine → Phosphate + UDP-N-acetyl-3-O-(1-carboxyvinyl)-D-glucosamine in the cytosol. UDP-N-acetylglucosamine 1-carboxyvinyltransferase (EC 2.5.1.7), encoded by murA. Rhea 18681, 18682; KEGG R00660; MetaNetX MNXR105032.
- H+ + NADPH + UDP-N-acetyl-3-O-(1-carboxyvinyl)-D-glucosamine → NADP+ + UDP-N-acetylmuramate in the cytosol. UDP-N-acetylenolpyruvoylglucosamine reductase (EC 1.3.1.98), encoded by murB. Rhea 12251, 12250; KEGG R03192; MetaNetX MNXR141027.
- H2O + Lactose → D-Galactose + D-Glucose in the cytosol. B-galactosidase (EC 3.2.1.23, 3.2.1.108), no gene assigned. Rhea 10077, 10078; KEGG R06114, R01100; MetaNetX MNXR101000.
- ATP + D-Galactose ⇌ ADP + Alpha-D-Galactose 1-phosphate + H+ in the cytosol. Galactokinase (EC 2.7.1.6), encoded by galK. Rhea 13556, 13554; KEGG R01092; MetaNetX MNXR99985.
- Trehalose ⇌ Maltose in the cytosol. Maltose trehalose isomerase (EC 5.4.99.16), encoded by treS. Rhea 15145, 15147; KEGG R06218, R01557; MetaNetX MNXR101757.
- H2O + Maltose → 2 D-Glucose in the cytosol. Alpha glucosidase (EC 3.2.1.20), encoded by aglA. KEGG R00028; MetaNetX MNXR101350.
- ATP + L-Cysteine + 1-deoxy-D-xylulose 5-phosphate + L-Tyrosine → 4-Hydroxy-benzyl alcohol + 4-Methyl-5-(2-phosphoethyl)-thiazole + L-Alanine + AMP + CO2 + H2O + H+ + Diphosphate in the cytosol. Thiazole phosphate synthesis, encoded by thiG. MetaNetX MNXR104858.
- ATP + D-Xylulose → ADP + H+ + D-Xylulose 5-phosphate in the cytosol. Xylulokinase (EC 2.7.1.17), encoded by xylB. Rhea 10966, 10965; KEGG R01639; MetaNetX MNXR105255.
- Phosphate + Trehalose → D-Glucose 1-phosphate + D-Glucose in the cytosol. TREP, encoded by Rv3401.
- D-Glucose 1-phosphate + H+ + UTP → Diphosphate + UDPglucose in the cytosol. UTP-glucose-1-phosphate uridylyltransferase (irreversible) (EC 2.7.7.9, 2.7.7.64), encoded by galU. Rhea 19889, 19892; KEGG R00289; MetaNetX MNXR143121.
- ATP + D-Glucose 1-phosphate + H+ → ADPglucose + Diphosphate in the cytosol. Glucose-1-phosphate adenylyltransferase (EC 2.7.7.27), encoded by glgC. Rhea 12122, 12121; KEGG R00948; MetaNetX MNXR100243.
- 3-Hydroxy-2-methylpropanoate + NAD+ → 2-Methyl-3-oxopropanoate + H+ + NADH in the cytosol. 3 hydroxyisobutyrate dehydrogenase, encoded by mmsB. MetaNetX MNXR100632.
- 2-Methyl-3-oxopropanoate + CoA + NAD+ → CO2 + NADH + Propanoyl-CoA in the cytosol. Methylmalonate semialdehyde dehydrogenase (EC 1.2.1.27), encoded by mmsA. KEGG R00922; MetaNetX MNXR101662.
- H2O + 2(alpha-D-Mannosyl-6-phosphate)-D-glycerate → (R)-Glycerate + D-Mannose 6-phosphate in the cytosol. 2-O-alpha-mannosyl-6-phosphate-D-glycerate hydrolase (EC 3.2.1.170), encoded by Rv0648. KEGG R09645; MetaNetX MNXR101397.
- H2O + D-Mannose 6-phosphate → D-Mannose + Phosphate in the cytosol. Mannose 6-phosphate phosphatase, no gene assigned. Rhea 28556, 28557; MetaNetX MNXR101671.

Genes: acs, Rv1928c, Rv1714, nagA, glpK, galK, galU, glgC, mmsA, treS, aglA, murA, glmU, murB, thiG, xylB, Rv3401, mmsB, Rv0648

Subsystem: Alternate Carbon Metabolism